Reaction: Phosphatidylcholine(16:0/18:3(9Z,12Z,15Z)) + 2 NADH + 2 Ferricytochrome b5 + O2 = Phosphatidylcholine(16:0/18:4(6Z,9Z,12Z,15Z)) + 2 Ferrocytochrome b5 + 2 NAD(+) + 2 H2O
Not balanced or not checked.
Compounds:
- Phosphatidylcholine(16:0/18:3(9Z,12Z,15Z)) (MNXM1093723; biggM:pc160183n3)
- NADH (MNXM10; chebi:57945), C21H27N7O14P2, charge -2, SMILES NC(=O)C1=CN([C@@H]2O[C@H](COP(=O)([O-])OP(=O)([O-])OC[C@H]3O[C@@H](N4C=NC5=C4N=CN=C5N)[C@H](O)[C@@H]3O)[C@@H](O)[C@H]2O)C=CC1
- Ferricytochrome b5 (MNXM726596; biggM:ficytb5)
- O2 (MNXM735438; chebi:15379), O2, charge 0, SMILES O=O
- Phosphatidylcholine(16:0/18:4(6Z,9Z,12Z,15Z)) (MNXM1093725; biggM:pc160184n3)
- Ferrocytochrome b5 (MNXM726614; biggM:focytb5)
- NAD(+) (MNXM8; chebi:57540), C21H26N7O14P2, charge -1, SMILES NC(=O)C1=CC=C[N+]([C@@H]2O[C@H](COP(=O)([O-])OP(=O)([O-])OC[C@H]3O[C@@H](N4C=NC5=C4N=CN=C5N)[C@H](O)[C@@H]3O)[C@@H](O)[C@H]2O)=C1
- H2O (WATER; mnx:WATER), H2O, charge 0, SMILES [H]O[H]

The same reaction in each source database:
- BiGG: 2 H2O H2O + 2 Nicotinamide adenine dinucleotide + 2 Ferrocytochrome b5 + Phosphatidylcholine(16:0/18:4(6Z,9Z,12Z,15Z)) = 2 Nicotinamide adenine dinucleotide - reduced + O2 O2 + 2 Ferricytochrome b5 + Phosphatidylcholine(16:0/18:3(9Z,12Z,15Z))

Names: Delta-6 desaturase (16:0/18:4(6Z,9Z,12Z,15Z))(PC sn-2)

Source identifiers: BiGG PCD6DS_PALM_STA_sn2_c
MetaNetX MNXR160366
